GabR regulon
Acinetobacter sp. ADP1, RegPrecise 3

Biological process: Gamma-aminobutyrate utilization
Effector: Gamma-aminobutyric acid
Regulator family: GntR/MocR
Regulator locus tag: ACIAD3447
Regulog: GabR - Moraxellaceae
Regulator type: Transcription factor
Size: 3 genes in 2 operons
Method: comparative genomics reconstruction; positions are relative to the first gene's start codon

Regulated operons:
- gabT-gabD. Site: TTGGCTCT-(16)-GTGGCTCT-(5)-GTTGACGC at -152 (score 13.7). Genes: gabT (ACIAD3446): Gamma-aminobutyrate:alpha-ketoglutarate aminotransferase (EC 2.6.1.19); gabD (ACIAD3445): Succinate-semialdehyde dehydrogenase [NADP+] (EC 1.2.1.16).
- gabP. Site: TTGGCTCT-(16)-ATGGCTCT-(5)-ATTGAGAC at -218 (score 11.3). Genes: gabP (ACIAD3448): Gamma-aminobutyrate permease.
